Reaction: (E)-4-coumaroyl-CoA (MNXM1363816) + Mirtillin (MNXM1368205) = Delphinidin 3-(6-p-coumaroyl)glucoside (MNXM1364651) + CoA (MNXM727276)
Mass and charge balanced.
Compounds:
- (E)-4-coumaroyl-CoA (MNXM1363816; chebi:85008), C30H38N7O18P3S, charge -4, SMILES CC(C)(COP(=O)([O-])OP(=O)([O-])OC[C@H]1O[C@@H](N2C=NC3=C2N=CN=C3N)[C@H](O)[C@@H]1OP(=O)([O-])[O-])[C@@H](O)C(=O)NCCC(=O)NCCSC(=O)/C=C/C1=CC=C(O)C=C1
- Mirtillin (MNXM1368205; seedM:cpd08920), C21H20O12, charge 0, SMILES O=C1C=C(O)C=C2OC(C3=CC(O)=C(O)C(O)=C3)=C(O[C@@H]3O[C@H](CO)[C@@H](O)[C@H](O)[C@H]3O)C=C12
- Delphinidin 3-(6-p-coumaroyl)glucoside (MNXM1364651; seedM:cpd15086), C30H26O14, charge 0, SMILES O=C(/C=C/C1=CC=C(O)C=C1)OC[C@H]1O[C@@H](OC2=C(C3=CC(O)=C(O)C(O)=C3)OC3=CC(O)=CC(=O)C3=C2)[C@H](O)[C@@H](O)[C@@H]1O
- CoA (MNXM727276; chebi:57287), C21H32N7O16P3S, charge -4, SMILES CC(C)(COP(=O)([O-])OP(=O)([O-])OC[C@H]1O[C@@H](N2C=NC3=C2N=CN=C3N)[C@H](O)[C@@H]1OP(=O)([O-])[O-])[C@@H](O)C(=O)NCCC(=O)NCCS

The same reaction in each source database:
- ModelSEED: 4-Coumaroyl-CoA + Mirtillin = CoA + Delphinidin 3-(6-p-coumaroyl)glucoside

Names: R07929; 4-hydroxycinnamoyl-CoA:delphinidin-3-O-glucoside 6''-O-acyltransferase
EC numbers: 2.3.1.-
Source identifiers: ModelSEED rxn07719
MetaNetX MNXR196082
